Telithromycin Drug Metabolism Action Pathway (PW145074)

Organism: Homo sapiens
Category: Drug Action

Compounds and other labels in the diagram
Telithromycin